Reaction: NADP+ + Indan-1-ol <-> H+ + NADPH + Indanone (SABIO-RK)

Homo sapiens: indanol dehydrogenase (EC 1.1.1.112), AKR1C4 (P17516). Source: Structure-function of human 3 alpha-hydroxysteroid dehydrogenases: genes and proteins (PMID 15026176).
  Indan-1-ol + NADP+ => NADPH + H+ + Indanone; tissue Hep-G2 cell; rate law Michaelis-Menten; recombinant; pH 7.4, 25 °C; kcat/Km(Indan-1-ol) 933.3 M^-1 s^-1, Km(Indan-1-ol) 0.00017 M, kcat 0.1583 s^-1, concentration(NADP+) 0.0023 M
Homo sapiens: indanol dehydrogenase (EC 1.1.1.112), AKR1C3 (P42330). Source: Structure-function of human 3 alpha-hydroxysteroid dehydrogenases: genes and proteins (PMID 15026176).
  NADP+ + Indan-1-ol => H+ + NADPH + Indanone; tissue Hep-G2 cell; rate law Michaelis-Menten; recombinant; pH 7.4, 25 °C; kcat/Km(Indan-1-ol) 61.67 M^-1 s^-1, Km(Indan-1-ol) 0.0014 M, concentration(NADP+) 0.0023 M, kcat 0.08667 s^-1
Homo sapiens: indanol dehydrogenase (EC 1.1.1.112), AKR1C2 (P52895). Source: Structure-function of human 3 alpha-hydroxysteroid dehydrogenases: genes and proteins (PMID 15026176).
  NADP+ + Indan-1-ol => Indanone + NADPH + H+; tissue Hep-G2 cell; rate law Michaelis-Menten; recombinant; pH 7.4, 25 °C; concentration(NADP+) 0.0023 M, kcat/Km(Indan-1-ol) 183.3 M^-1 s^-1, kcat 0.1633 s^-1, Km(Indan-1-ol) 0.00094 M
Homo sapiens: indanol dehydrogenase (EC 1.1.1.112), AKR1C1 (Q04828). Source: Structure-function of human 3 alpha-hydroxysteroid dehydrogenases: genes and proteins (PMID 15026176).
  Indan-1-ol + NADP+ => H+ + NADPH + Indanone; tissue Hep-G2 cell; rate law Michaelis-Menten; recombinant; pH 7.4, 25 °C; kcat 0.2083 s^-1, Km(Indan-1-ol) 4.8e-05 M, concentration(NADP+) 0.0023 M, kcat/Km(Indan-1-ol) 4333 M^-1 s^-1
Homo sapiens: 3alpha-hydroxysteroid dehydrogenase (A-specific) (EC 1.1.1.213), AKR1C2 (P52895). Source: Structural and functional comparison of two human liver dihydrodiol dehydrogenases associated with 3 alpha-hydroxysteroid dehydrogenase activity (PMID 1554355).
  NADPH + Indanone + H+ => NADP+ + Indan-1-ol; tissue liver; rate law Michaelis-Menten; pH 7.4, 25 °C; kcat 0.003667 s^-1, concentration(Indanone) 0.0005 M, concentration(NADPH) 0.0001 M
Homo sapiens: 3alpha-hydroxysteroid dehydrogenase (B-specific) (EC 1.1.1.50), AKR1C4 (P17516). Source: Structural and functional comparison of two human liver dihydrodiol dehydrogenases associated with 3 alpha-hydroxysteroid dehydrogenase activity (PMID 1554355).
  Indanone + NADPH + H+ => NADP+ + Indan-1-ol; tissue liver; rate law Michaelis-Menten; pH 7.4, 25 °C; concentration(NADPH) 0.0001 M, kcat 0.01833 s^-1, concentration(Indanone) 0.0005 M
Mus musculus: With NAD(+) or NADP(+) as acceptor (EC 1.1.1), Akr1c21 (Q91WR5). Source: Mouse liver dihydrodiol dehydrogenases. Identity of the predominant and a minor form with 17 beta-hydroxysteroid dehydrogenase and aldehyde reductase (PMID 3276326).
  NADP+ + Indan-1-ol => NADPH + Indanone + H+; tissue liver; pH 10, 25 °C; Km(Indan-1-ol) 0.00075 M, Vmax 5.333e-05 mol s^-1 g^-1, concentration(NADP+) 0.00025 M